EC 2.4.1.B49: 8-demethyl-tetracenomycin-C rhamnosyltransferase (BRENDA)
Reaction: dTDP-L-rhamnose + 8-demethyl-tetracenomycin C = dTDP + 8-demethyl-8-alpha-L-rhamnosyl tetracenomycin C
Class: Transferases > Glycosyltransferases > Hexosyltransferases
Synonyms: ElmGT